S-(1,2-dichlorovinyl)cysteine (part 2 of 20)
Homo sapiens, Comparative Toxicogenomics Database, MeSH C039961

- [S-(1,2-dichlorovinyl)cysteine affects the susceptibility to Lipopolysaccharides] which results in increased expression of ANGPT1 mRNA (PMID 35811015)
- [S-(1,2-dichlorovinyl)cysteine co-treated with Lipopolysaccharides] results in decreased expression of ANGPT1 mRNA (PMID 35811015)
- [S-(1,2-dichlorovinyl)cysteine affects the susceptibility to Lipopolysaccharides] which results in increased expression of ANGPT4 mRNA (PMID 35811015)
- [S-(1,2-dichlorovinyl)cysteine affects the susceptibility to Lipopolysaccharides] which results in increased expression of ANGPTL4 mRNA (PMID 35811015)
- [S-(1,2-dichlorovinyl)cysteine affects the susceptibility to Lipopolysaccharides] which results in increased expression of ANK1 mRNA (PMID 35811015)
- [S-(1,2-dichlorovinyl)cysteine affects the susceptibility to Lipopolysaccharides] which results in increased expression of ANK3 mRNA (PMID 35811015)
- [S-(1,2-dichlorovinyl)cysteine co-treated with Lipopolysaccharides] results in decreased expression of ANKH mRNA (PMID 35811015)
- [S-(1,2-dichlorovinyl)cysteine affects the susceptibility to Lipopolysaccharides] which results in increased expression of ANKLE2 mRNA (PMID 35811015)
- S-(1,2-dichlorovinyl)cysteine inhibits the reaction [Lipopolysaccharides results in increased expression of ANKRD1 mRNA] (PMID 35811015)
- [S-(1,2-dichlorovinyl)cysteine affects the susceptibility to Lipopolysaccharides] which results in increased expression of ANKRD13D mRNA (PMID 35811015)
- [S-(1,2-dichlorovinyl)cysteine co-treated with Lipopolysaccharides] results in decreased expression of ANKRD13D mRNA (PMID 35811015)
- [S-(1,2-dichlorovinyl)cysteine affects the susceptibility to Lipopolysaccharides] which results in increased expression of ANKRD20A1 mRNA (PMID 35811015)
- [S-(1,2-dichlorovinyl)cysteine co-treated with Lipopolysaccharides] results in decreased expression of ANKRD20A1 mRNA (PMID 35811015)
- [S-(1,2-dichlorovinyl)cysteine affects the susceptibility to Lipopolysaccharides] which results in increased expression of ANKRD26P3 mRNA (PMID 35811015)
- [S-(1,2-dichlorovinyl)cysteine affects the susceptibility to Lipopolysaccharides] which results in increased expression of ANKRD31 mRNA (PMID 35811015)
- [S-(1,2-dichlorovinyl)cysteine affects the susceptibility to Lipopolysaccharides] which results in increased expression of ANKRD33B mRNA (PMID 35811015)
- [S-(1,2-dichlorovinyl)cysteine co-treated with Lipopolysaccharides] results in increased expression of ANKRD33B mRNA (PMID 35811015)
- [S-(1,2-dichlorovinyl)cysteine affects the susceptibility to Lipopolysaccharides] which results in increased expression of ANKRD34A mRNA (PMID 35811015)
- [S-(1,2-dichlorovinyl)cysteine affects the susceptibility to Lipopolysaccharides] which results in increased expression of ANKRD34B mRNA (PMID 35811015)
- [S-(1,2-dichlorovinyl)cysteine affects the susceptibility to Lipopolysaccharides] which results in increased expression of ANKRD35 mRNA (PMID 35811015)
- [S-(1,2-dichlorovinyl)cysteine co-treated with Lipopolysaccharides] results in decreased expression of ANKRD35 mRNA (PMID 35811015)
- [S-(1,2-dichlorovinyl)cysteine affects the susceptibility to Lipopolysaccharides] which results in increased expression of ANKRD37 mRNA (PMID 35811015)
- [S-(1,2-dichlorovinyl)cysteine co-treated with Lipopolysaccharides] results in increased expression of ANKRD37 mRNA (PMID 35811015)
- [S-(1,2-dichlorovinyl)cysteine affects the susceptibility to Lipopolysaccharides] which results in increased expression of ANKRD44 mRNA (PMID 35811015)
- [S-(1,2-dichlorovinyl)cysteine co-treated with Lipopolysaccharides] results in decreased expression of ANKRD44 mRNA (PMID 35811015)
- [S-(1,2-dichlorovinyl)cysteine affects the susceptibility to Lipopolysaccharides] which results in increased expression of ANKRD63 mRNA (PMID 35811015)
- [S-(1,2-dichlorovinyl)cysteine co-treated with Lipopolysaccharides] results in decreased expression of ANKRD63 mRNA (PMID 35811015)
- [S-(1,2-dichlorovinyl)cysteine affects the susceptibility to Lipopolysaccharides] which results in increased expression of ANKRD7 mRNA (PMID 35811015)
- [S-(1,2-dichlorovinyl)cysteine co-treated with Lipopolysaccharides] results in increased expression of ANO3 mRNA (PMID 35811015)
- [S-(1,2-dichlorovinyl)cysteine co-treated with Lipopolysaccharides] results in decreased expression of ANO8 mRNA (PMID 35811015)
- [S-(1,2-dichlorovinyl)cysteine co-treated with Lipopolysaccharides] results in decreased expression of ANTXR1 mRNA (PMID 35811015)
- [S-(1,2-dichlorovinyl)cysteine affects the susceptibility to Lipopolysaccharides] which results in increased expression of ANXA3 mRNA (PMID 35811015)
- [S-(1,2-dichlorovinyl)cysteine affects the susceptibility to Lipopolysaccharides] which results in increased expression of ANXA8 mRNA (PMID 35811015)
- [S-(1,2-dichlorovinyl)cysteine co-treated with Lipopolysaccharides] results in decreased expression of ANXA8 mRNA (PMID 35811015)
- [S-(1,2-dichlorovinyl)cysteine affects the susceptibility to Lipopolysaccharides] which results in increased expression of ANXA8L1 mRNA (PMID 35811015)
- [S-(1,2-dichlorovinyl)cysteine affects the susceptibility to Lipopolysaccharides] which results in increased expression of ANXA9 mRNA (PMID 35811015)
- [S-(1,2-dichlorovinyl)cysteine co-treated with Lipopolysaccharides] results in decreased expression of APBB1 mRNA (PMID 35811015)
- [S-(1,2-dichlorovinyl)cysteine affects the susceptibility to Lipopolysaccharides] which results in increased expression of APBB1IP mRNA (PMID 35811015)
- [S-(1,2-dichlorovinyl)cysteine co-treated with Lipopolysaccharides] results in decreased expression of APBB1IP mRNA (PMID 35811015)
- [S-(1,2-dichlorovinyl)cysteine affects the susceptibility to Lipopolysaccharides] which results in increased expression of APCDD1 mRNA (PMID 35811015)
- [S-(1,2-dichlorovinyl)cysteine affects the susceptibility to Lipopolysaccharides] which results in increased expression of APOBEC3A mRNA (PMID 35811015)
- S-(1,2-dichlorovinyl)cysteine inhibits the reaction [Lipopolysaccharides results in increased expression of APOL6 mRNA] (PMID 35811015)
- [S-(1,2-dichlorovinyl)cysteine affects the susceptibility to Lipopolysaccharides] which results in increased expression of AQP1 mRNA (PMID 35811015)
- [S-(1,2-dichlorovinyl)cysteine affects the susceptibility to Lipopolysaccharides] which results in increased expression of AQP9 mRNA (PMID 35811015)
- [S-(1,2-dichlorovinyl)cysteine co-treated with Lipopolysaccharides] results in increased expression of AQP9 mRNA (PMID 35811015)
- S-(1,2-dichlorovinyl)cysteine inhibits the reaction [Lipopolysaccharides results in increased expression of ARAP2 mRNA] (PMID 35811015)
- [S-(1,2-dichlorovinyl)cysteine co-treated with Lipopolysaccharides] results in decreased expression of ARAP3 mRNA (PMID 35811015)
- S-(1,2-dichlorovinyl)cysteine inhibits the reaction [Lipopolysaccharides results in decreased expression of ARHGAP11B mRNA] (PMID 35811015)
- [S-(1,2-dichlorovinyl)cysteine affects the susceptibility to Lipopolysaccharides] which results in increased expression of ARHGAP12 mRNA (PMID 35811015)
- [S-(1,2-dichlorovinyl)cysteine affects the susceptibility to Lipopolysaccharides] which results in increased expression of ARHGAP15-AS1 mRNA (PMID 35811015)
- [S-(1,2-dichlorovinyl)cysteine affects the susceptibility to Lipopolysaccharides] which results in increased expression of ARHGAP18 mRNA (PMID 35811015)
- [S-(1,2-dichlorovinyl)cysteine co-treated with Lipopolysaccharides] results in decreased expression of ARHGAP18 mRNA (PMID 35811015)
- [S-(1,2-dichlorovinyl)cysteine affects the susceptibility to Lipopolysaccharides] which results in increased expression of ARHGAP23 mRNA (PMID 35811015)
- [S-(1,2-dichlorovinyl)cysteine co-treated with Lipopolysaccharides] results in decreased expression of ARHGAP23 mRNA (PMID 35811015)
- [S-(1,2-dichlorovinyl)cysteine affects the susceptibility to Lipopolysaccharides] which results in increased expression of ARHGAP23P1 mRNA (PMID 35811015)
- [S-(1,2-dichlorovinyl)cysteine co-treated with Lipopolysaccharides] results in decreased expression of ARHGAP23P1 mRNA (PMID 35811015)
- [S-(1,2-dichlorovinyl)cysteine affects the susceptibility to Lipopolysaccharides] which results in increased expression of ARHGAP24 mRNA (PMID 35811015)
- [S-(1,2-dichlorovinyl)cysteine affects the susceptibility to Lipopolysaccharides] which results in increased expression of ARHGAP26-IT1 mRNA (PMID 35811015)
- [S-(1,2-dichlorovinyl)cysteine affects the susceptibility to Lipopolysaccharides] which results in increased expression of ARHGAP31 mRNA (PMID 35811015)
- [S-(1,2-dichlorovinyl)cysteine affects the susceptibility to Lipopolysaccharides] which results in increased expression of ARHGAP31-AS1 mRNA (PMID 35811015)
- [S-(1,2-dichlorovinyl)cysteine co-treated with Lipopolysaccharides] results in increased expression of ARHGAP31-AS1 mRNA (PMID 35811015)
- [S-(1,2-dichlorovinyl)cysteine affects the susceptibility to Lipopolysaccharides] which results in increased expression of ARHGAP5 mRNA (PMID 35811015)
- [S-(1,2-dichlorovinyl)cysteine co-treated with Lipopolysaccharides] results in decreased expression of ARHGAP6 mRNA (PMID 35811015)
- [S-(1,2-dichlorovinyl)cysteine affects the susceptibility to Lipopolysaccharides] which results in increased expression of ARHGEF10L mRNA (PMID 35811015)
- [S-(1,2-dichlorovinyl)cysteine affects the susceptibility to Lipopolysaccharides] which results in increased expression of ARHGEF26 mRNA (PMID 35811015)
- [S-(1,2-dichlorovinyl)cysteine affects the susceptibility to Lipopolysaccharides] which results in increased expression of ARHGEF26-AS1 mRNA (PMID 35811015)
- [S-(1,2-dichlorovinyl)cysteine co-treated with Lipopolysaccharides] results in increased expression of ARHGEF26-AS1 mRNA (PMID 35811015)
- [S-(1,2-dichlorovinyl)cysteine affects the susceptibility to Lipopolysaccharides] which results in increased expression of ARHGEF2-AS1 mRNA (PMID 35811015)
- [S-(1,2-dichlorovinyl)cysteine affects the susceptibility to Lipopolysaccharides] which results in increased expression of ARHGEF3 mRNA (PMID 35811015)
- [S-(1,2-dichlorovinyl)cysteine co-treated with Lipopolysaccharides] results in decreased expression of ARHGEF3 mRNA (PMID 35811015)
- [S-(1,2-dichlorovinyl)cysteine affects the susceptibility to Lipopolysaccharides] which results in increased expression of ARHGEF37 mRNA (PMID 35811015)
- [S-(1,2-dichlorovinyl)cysteine affects the susceptibility to Lipopolysaccharides] which results in increased expression of ARID3C mRNA (PMID 35811015)
- [S-(1,2-dichlorovinyl)cysteine co-treated with Lipopolysaccharides] results in increased expression of ARID3C mRNA (PMID 35811015)
- [S-(1,2-dichlorovinyl)cysteine co-treated with Lipopolysaccharides] results in decreased expression of ARK2C mRNA (PMID 35811015)
- [S-(1,2-dichlorovinyl)cysteine affects the susceptibility to Lipopolysaccharides] which results in increased expression of ARL11 mRNA (PMID 35811015)
- [S-(1,2-dichlorovinyl)cysteine affects the susceptibility to Lipopolysaccharides] which results in increased expression of ARL14 mRNA (PMID 35811015)
- [S-(1,2-dichlorovinyl)cysteine co-treated with Lipopolysaccharides] results in increased expression of ARL14 mRNA (PMID 35811015)
- [S-(1,2-dichlorovinyl)cysteine affects the susceptibility to Lipopolysaccharides] which results in increased expression of ARL4C mRNA (PMID 35811015)
- [S-(1,2-dichlorovinyl)cysteine co-treated with Lipopolysaccharides] results in decreased expression of ARL4C mRNA (PMID 35811015)
- [S-(1,2-dichlorovinyl)cysteine affects the susceptibility to Lipopolysaccharides] which results in increased expression of ARL5B mRNA (PMID 35811015)
- S-(1,2-dichlorovinyl)cysteine inhibits the reaction [Lipopolysaccharides results in decreased expression of ARMC2-AS1 mRNA] (PMID 35811015)
- [S-(1,2-dichlorovinyl)cysteine co-treated with Lipopolysaccharides] results in increased expression of ARMH4 mRNA (PMID 35811015)
- [S-(1,2-dichlorovinyl)cysteine co-treated with Lipopolysaccharides] results in decreased expression of ARNT2 mRNA (PMID 35811015)
- [S-(1,2-dichlorovinyl)cysteine affects the susceptibility to Lipopolysaccharides] which results in increased expression of ARPIN mRNA (PMID 35811015)
- [S-(1,2-dichlorovinyl)cysteine co-treated with Lipopolysaccharides] results in increased expression of ARRDC4 mRNA (PMID 35811015)
- [S-(1,2-dichlorovinyl)cysteine affects the susceptibility to Lipopolysaccharides] which results in increased expression of ARRDC5 mRNA (PMID 35811015)
- S-(1,2-dichlorovinyl)cysteine inhibits the reaction [Lipopolysaccharides results in increased expression of ARSJ mRNA] (PMID 35811015)
- [S-(1,2-dichlorovinyl)cysteine affects the susceptibility to Lipopolysaccharides] which results in increased expression of ASF1A mRNA (PMID 35811015)
- [S-(1,2-dichlorovinyl)cysteine co-treated with Lipopolysaccharides] results in increased expression of ASH1L-AS1 mRNA (PMID 35811015)
- [S-(1,2-dichlorovinyl)cysteine affects the susceptibility to Lipopolysaccharides] which results in increased expression of ASIC5 mRNA (PMID 35811015)
- [S-(1,2-dichlorovinyl)cysteine affects the susceptibility to Lipopolysaccharides] which results in increased expression of ASPRV1 mRNA (PMID 35811015)
- [S-(1,2-dichlorovinyl)cysteine affects the susceptibility to Lipopolysaccharides] which results in increased expression of ASTL mRNA (PMID 35811015)
- [S-(1,2-dichlorovinyl)cysteine affects the susceptibility to Lipopolysaccharides] which results in increased expression of ATCAY mRNA (PMID 35811015)
- [S-(1,2-dichlorovinyl)cysteine affects the susceptibility to Lipopolysaccharides] which results in increased expression of ATE1OSP mRNA (PMID 35811015)
- [S-(1,2-dichlorovinyl)cysteine co-treated with Lipopolysaccharides] results in increased expression of ATF3 mRNA (PMID 35811015)
- [S-(1,2-dichlorovinyl)cysteine affects the susceptibility to Lipopolysaccharides] which results in increased expression of ATG4C mRNA (PMID 35811015)
- [S-(1,2-dichlorovinyl)cysteine affects the susceptibility to Lipopolysaccharides] which results in increased expression of ATG9B mRNA (PMID 35811015)
- [S-(1,2-dichlorovinyl)cysteine co-treated with Lipopolysaccharides] results in decreased expression of ATOH8 mRNA (PMID 35811015)
- [S-(1,2-dichlorovinyl)cysteine affects the susceptibility to Lipopolysaccharides] which results in increased expression of ATP10A mRNA (PMID 35811015)
- [S-(1,2-dichlorovinyl)cysteine co-treated with Lipopolysaccharides] results in decreased expression of ATP10A mRNA (PMID 35811015)
- [S-(1,2-dichlorovinyl)cysteine affects the susceptibility to Lipopolysaccharides] which results in increased expression of ATP10B mRNA (PMID 35811015)
- [S-(1,2-dichlorovinyl)cysteine co-treated with Lipopolysaccharides] results in increased expression of ATP10B mRNA (PMID 35811015)
- [S-(1,2-dichlorovinyl)cysteine affects the susceptibility to Lipopolysaccharides] which results in increased expression of ATP1B2 mRNA (PMID 35811015)
- [S-(1,2-dichlorovinyl)cysteine co-treated with Lipopolysaccharides] results in increased expression of ATP1B2 mRNA (PMID 35811015)
- [S-(1,2-dichlorovinyl)cysteine affects the susceptibility to Lipopolysaccharides] which results in increased expression of ATP2B1 mRNA (PMID 35811015)
- [S-(1,2-dichlorovinyl)cysteine co-treated with Lipopolysaccharides] results in increased expression of ATP2B1 mRNA (PMID 35811015)
- [S-(1,2-dichlorovinyl)cysteine affects the susceptibility to Lipopolysaccharides] which results in increased expression of ATP2B1-AS1 mRNA (PMID 35811015)
- [S-(1,2-dichlorovinyl)cysteine co-treated with Lipopolysaccharides] results in increased expression of ATP2B1-AS1 mRNA (PMID 35811015)
- [S-(1,2-dichlorovinyl)cysteine co-treated with Lipopolysaccharides] results in decreased expression of ATP2B4 mRNA (PMID 35811015)
- [S-(1,2-dichlorovinyl)cysteine co-treated with Lipopolysaccharides] results in decreased expression of ATP6V0D2 mRNA (PMID 35811015)
- [S-(1,2-dichlorovinyl)cysteine affects the susceptibility to Lipopolysaccharides] which results in increased expression of ATP8B1 mRNA (PMID 35811015)
- [S-(1,2-dichlorovinyl)cysteine co-treated with Lipopolysaccharides] results in decreased expression of ATP8B1 mRNA (PMID 35811015)
- [S-(1,2-dichlorovinyl)cysteine co-treated with Lipopolysaccharides] results in decreased expression of ATP8B4 mRNA (PMID 35811015)
- [S-(1,2-dichlorovinyl)cysteine affects the susceptibility to Lipopolysaccharides] which results in increased expression of AURKA mRNA (PMID 35811015)
- [S-(1,2-dichlorovinyl)cysteine affects the susceptibility to Lipopolysaccharides] which results in increased expression of AXL mRNA (PMID 35811015)
- [S-(1,2-dichlorovinyl)cysteine affects the susceptibility to Lipopolysaccharides] which results in increased expression of AZIN2 mRNA (PMID 35811015)
- [S-(1,2-dichlorovinyl)cysteine affects the susceptibility to Lipopolysaccharides] which results in increased expression of B3GALNT1 mRNA (PMID 35811015)
- [S-(1,2-dichlorovinyl)cysteine co-treated with Lipopolysaccharides] results in decreased expression of B3GALNT1 mRNA (PMID 35811015)
- [S-(1,2-dichlorovinyl)cysteine co-treated with Lipopolysaccharides] results in increased expression of B3GALNT2P1 mRNA (PMID 35811015)
- [S-(1,2-dichlorovinyl)cysteine affects the susceptibility to Lipopolysaccharides] which results in increased expression of B3GAT2 mRNA (PMID 35811015)
- [S-(1,2-dichlorovinyl)cysteine co-treated with Lipopolysaccharides] results in increased expression of B3GAT2 mRNA (PMID 35811015)
- [S-(1,2-dichlorovinyl)cysteine affects the susceptibility to Lipopolysaccharides] which results in increased expression of B3GNT3 mRNA (PMID 35811015)
- [S-(1,2-dichlorovinyl)cysteine co-treated with Lipopolysaccharides] results in decreased expression of B3GNT3 mRNA (PMID 35811015)
- [S-(1,2-dichlorovinyl)cysteine affects the susceptibility to Lipopolysaccharides] which results in increased expression of B3GNT8 mRNA (PMID 35811015)
- [S-(1,2-dichlorovinyl)cysteine co-treated with Lipopolysaccharides] results in decreased expression of B3GNT8 mRNA (PMID 35811015)
- [S-(1,2-dichlorovinyl)cysteine co-treated with Lipopolysaccharides] results in increased expression of B4GALNT1 mRNA (PMID 35811015)
- [S-(1,2-dichlorovinyl)cysteine affects the susceptibility to Lipopolysaccharides] which results in increased expression of B4GALT2 mRNA (PMID 35811015)
- S-(1,2-dichlorovinyl)cysteine inhibits the reaction [Lipopolysaccharides results in increased expression of B4GALT5 mRNA] (PMID 35811015)
- [S-(1,2-dichlorovinyl)cysteine affects the susceptibility to Lipopolysaccharides] which results in increased expression of B4GAT1 mRNA (PMID 35811015)
- S-(1,2-dichlorovinyl)cysteine inhibits the reaction [Lipopolysaccharides results in increased expression of BAALC mRNA] (PMID 35811015)
- [S-(1,2-dichlorovinyl)cysteine affects the susceptibility to Lipopolysaccharides] which results in increased expression of BAAT mRNA (PMID 35811015)
- [S-(1,2-dichlorovinyl)cysteine co-treated with Lipopolysaccharides] results in increased expression of BAAT mRNA (PMID 35811015)
- [S-(1,2-dichlorovinyl)cysteine affects the susceptibility to Lipopolysaccharides] which results in increased expression of BAIAP2-DT mRNA (PMID 35811015)
- [S-(1,2-dichlorovinyl)cysteine co-treated with Lipopolysaccharides] results in decreased expression of BAIAP2-DT mRNA (PMID 35811015)
- [S-(1,2-dichlorovinyl)cysteine affects the susceptibility to Lipopolysaccharides] which results in increased expression of BAIAP2L1 mRNA (PMID 35811015)
- [S-(1,2-dichlorovinyl)cysteine co-treated with Lipopolysaccharides] results in increased expression of BAIAP2L1 mRNA (PMID 35811015)
- S-(1,2-dichlorovinyl)cysteine inhibits the reaction [Lipopolysaccharides results in increased expression of BARX2 mRNA] (PMID 35811015)
- [S-(1,2-dichlorovinyl)cysteine affects the susceptibility to Lipopolysaccharides] which results in increased expression of BATF2 mRNA (PMID 35811015)
- [S-(1,2-dichlorovinyl)cysteine affects the susceptibility to Lipopolysaccharides] which results in increased expression of BBOX1 mRNA (PMID 35811015)
- S-(1,2-dichlorovinyl)cysteine inhibits the reaction [Lipopolysaccharides results in decreased expression of BBOX1-AS1 mRNA] (PMID 35811015)
- S-(1,2-dichlorovinyl)cysteine inhibits the reaction [Lipopolysaccharides results in increased expression of BCL11A mRNA] (PMID 35811015)
- [S-(1,2-dichlorovinyl)cysteine co-treated with Colforsin] results in decreased expression of BCL2 mRNA (PMID 37544576)
- S-(1,2-dichlorovinyl)cysteine inhibits the reaction [Colforsin results in increased expression of BCL2 mRNA] (PMID 36336211)
- [S-(1,2-dichlorovinyl)cysteine affects the susceptibility to Lipopolysaccharides] which results in increased expression of BCL2A1 mRNA (PMID 35811015)
- [S-(1,2-dichlorovinyl)cysteine affects the susceptibility to Lipopolysaccharides] which results in increased expression of BCL2L1-AS1 mRNA (PMID 35811015)
- [S-(1,2-dichlorovinyl)cysteine co-treated with Lipopolysaccharides] results in increased expression of BCL2L1-AS1 mRNA (PMID 35811015)
- [S-(1,2-dichlorovinyl)cysteine affects the susceptibility to Lipopolysaccharides] which results in increased expression of BCL3 mRNA (PMID 35811015)
- [S-(1,2-dichlorovinyl)cysteine co-treated with Lipopolysaccharides] results in increased expression of BCL3 mRNA (PMID 35811015)
- [S-(1,2-dichlorovinyl)cysteine affects the susceptibility to Lipopolysaccharides] which results in increased expression of BCL9L mRNA (PMID 35811015)
- [S-(1,2-dichlorovinyl)cysteine affects the susceptibility to Lipopolysaccharides] which results in increased expression of BCORP1 mRNA (PMID 35811015)
- [S-(1,2-dichlorovinyl)cysteine affects the susceptibility to Lipopolysaccharides] which results in increased expression of BDKRB1 mRNA (PMID 35811015)
- S-(1,2-dichlorovinyl)cysteine inhibits the reaction [Lipopolysaccharides results in increased expression of BDKRB2 mRNA] (PMID 35811015)
- [S-(1,2-dichlorovinyl)cysteine affects the susceptibility to Lipopolysaccharides] which results in increased expression of BEAN1 mRNA (PMID 35811015)
- [S-(1,2-dichlorovinyl)cysteine co-treated with Lipopolysaccharides] results in decreased expression of BEAN1 mRNA (PMID 35811015)
- [S-(1,2-dichlorovinyl)cysteine affects the susceptibility to Lipopolysaccharides] which results in increased expression of BEAN1-AS1 mRNA (PMID 35811015)
- [S-(1,2-dichlorovinyl)cysteine co-treated with Lipopolysaccharides] results in decreased expression of BEAN1-AS1 mRNA (PMID 35811015)
- [S-(1,2-dichlorovinyl)cysteine affects the susceptibility to Lipopolysaccharides] which results in increased expression of BEND3P2 mRNA (PMID 35811015)
- [S-(1,2-dichlorovinyl)cysteine co-treated with Lipopolysaccharides] results in decreased expression of BEND3P2 mRNA (PMID 35811015)
- [S-(1,2-dichlorovinyl)cysteine affects the susceptibility to Lipopolysaccharides] which results in increased expression of BFSP1 mRNA (PMID 35811015)
- [S-(1,2-dichlorovinyl)cysteine affects the susceptibility to Lipopolysaccharides] which results in increased expression of BHLHE40 mRNA (PMID 35811015)
- S-(1,2-dichlorovinyl)cysteine inhibits the reaction [Lipopolysaccharides results in increased expression of BHLHE41 mRNA] (PMID 35811015)
- [S-(1,2-dichlorovinyl)cysteine co-treated with Lipopolysaccharides] results in increased expression of BIRC3 mRNA (PMID 35811015)
- S-(1,2-dichlorovinyl)cysteine inhibits the reaction [Lipopolysaccharides results in increased expression of BIRC3 mRNA] (PMID 35811015)
- [S-(1,2-dichlorovinyl)cysteine co-treated with Lipopolysaccharides] results in decreased expression of BIRC7 mRNA (PMID 35811015)
- [S-(1,2-dichlorovinyl)cysteine affects the susceptibility to Lipopolysaccharides] which results in increased expression of BLACE mRNA (PMID 35811015)
- S-(1,2-dichlorovinyl)cysteine inhibits the reaction [Lipopolysaccharides results in decreased expression of BLNK mRNA] (PMID 35811015)
- [S-(1,2-dichlorovinyl)cysteine affects the susceptibility to Lipopolysaccharides] which results in increased expression of BLVRA mRNA (PMID 35811015)
- [S-(1,2-dichlorovinyl)cysteine affects the susceptibility to Lipopolysaccharides] which results in increased expression of BMI1 mRNA (PMID 35811015)
- [S-(1,2-dichlorovinyl)cysteine co-treated with Lipopolysaccharides] results in increased expression of BMP10 mRNA (PMID 35811015)
- [S-(1,2-dichlorovinyl)cysteine affects the susceptibility to Lipopolysaccharides] which results in increased expression of BMP2 mRNA (PMID 35811015)
- [S-(1,2-dichlorovinyl)cysteine co-treated with Lipopolysaccharides] results in decreased expression of BMP4 mRNA (PMID 35811015)
- [S-(1,2-dichlorovinyl)cysteine affects the susceptibility to Lipopolysaccharides] which results in increased expression of BMP5 mRNA (PMID 35811015)
- [S-(1,2-dichlorovinyl)cysteine co-treated with Lipopolysaccharides] results in increased expression of BMP5 mRNA (PMID 35811015)
- [S-(1,2-dichlorovinyl)cysteine affects the susceptibility to Lipopolysaccharides] which results in increased expression of BMP6 mRNA (PMID 35811015)
- [S-(1,2-dichlorovinyl)cysteine co-treated with Lipopolysaccharides] results in increased expression of BMP6 mRNA (PMID 35811015)
- [S-(1,2-dichlorovinyl)cysteine affects the susceptibility to Lipopolysaccharides] which results in increased expression of BMP8A mRNA (PMID 35811015)
- [S-(1,2-dichlorovinyl)cysteine affects the susceptibility to Lipopolysaccharides] which results in increased expression of BMP8B mRNA (PMID 35811015)
- [S-(1,2-dichlorovinyl)cysteine co-treated with Lipopolysaccharides] results in decreased expression of BMP8B mRNA (PMID 35811015)
- [S-(1,2-dichlorovinyl)cysteine co-treated with Lipopolysaccharides] results in increased expression of BMPER mRNA (PMID 35811015)
- [S-(1,2-dichlorovinyl)cysteine affects the susceptibility to Lipopolysaccharides] which results in increased expression of BMS1P17 mRNA (PMID 35811015)
- [S-(1,2-dichlorovinyl)cysteine co-treated with Lipopolysaccharides] results in increased expression of BMS1P17 mRNA (PMID 35811015)
- [S-(1,2-dichlorovinyl)cysteine affects the susceptibility to Lipopolysaccharides] which results in increased expression of BNIP3P2 mRNA (PMID 35811015)
- [S-(1,2-dichlorovinyl)cysteine affects the susceptibility to Lipopolysaccharides] which results in increased expression of BNIP5 mRNA (PMID 35811015)
- [S-(1,2-dichlorovinyl)cysteine co-treated with Lipopolysaccharides] results in decreased expression of BOC mRNA (PMID 35811015)
- [S-(1,2-dichlorovinyl)cysteine affects the susceptibility to Lipopolysaccharides] which results in increased expression of BOK mRNA (PMID 35811015)
- [S-(1,2-dichlorovinyl)cysteine co-treated with Lipopolysaccharides] results in increased expression of BRCA2 mRNA (PMID 35811015)
- [S-(1,2-dichlorovinyl)cysteine affects the susceptibility to Lipopolysaccharides] which results in increased expression of BSN-DT mRNA (PMID 35811015)
- [S-(1,2-dichlorovinyl)cysteine affects the susceptibility to Lipopolysaccharides] which results in increased expression of BTG3 mRNA (PMID 35811015)
- [S-(1,2-dichlorovinyl)cysteine affects the susceptibility to Lipopolysaccharides] which results in increased expression of BTNL8 mRNA (PMID 35811015)
- [S-(1,2-dichlorovinyl)cysteine co-treated with Lipopolysaccharides] results in increased expression of BTNL8 mRNA (PMID 35811015)
- S-(1,2-dichlorovinyl)cysteine inhibits the reaction [Lipopolysaccharides results in increased expression of C10ORF67 mRNA] (PMID 35811015)
- [S-(1,2-dichlorovinyl)cysteine affects the susceptibility to Lipopolysaccharides] which results in increased expression of C10ORF95 mRNA (PMID 35811015)
- [S-(1,2-dichlorovinyl)cysteine affects the susceptibility to Lipopolysaccharides] which results in increased expression of C11ORF21 mRNA (PMID 35811015)
- [S-(1,2-dichlorovinyl)cysteine affects the susceptibility to Lipopolysaccharides] which results in increased expression of C12ORF50 mRNA (PMID 35811015)
- [S-(1,2-dichlorovinyl)cysteine co-treated with Lipopolysaccharides] results in increased expression of C12ORF50 mRNA (PMID 35811015)
- [S-(1,2-dichlorovinyl)cysteine affects the susceptibility to Lipopolysaccharides] which results in increased expression of C12ORF56 mRNA (PMID 35811015)
- [S-(1,2-dichlorovinyl)cysteine affects the susceptibility to Lipopolysaccharides] which results in increased expression of C16ORF54 mRNA (PMID 35811015)
- [S-(1,2-dichlorovinyl)cysteine co-treated with Lipopolysaccharides] results in decreased expression of C16ORF54 mRNA (PMID 35811015)
- [S-(1,2-dichlorovinyl)cysteine co-treated with Lipopolysaccharides] results in decreased expression of C16ORF74 mRNA (PMID 35811015)
- [S-(1,2-dichlorovinyl)cysteine affects the susceptibility to Lipopolysaccharides] which results in increased expression of C17ORF113 mRNA (PMID 35811015)
- [S-(1,2-dichlorovinyl)cysteine co-treated with Lipopolysaccharides] results in increased expression of C19ORF84 mRNA (PMID 35811015)
